Predicting Drug Combination Index and Simulating the Network-Regulation Dynamics by Mathematical Modeling of Drug-Targeted EGFR-ERK Signaling Pathway
Predicting Drug Combination Index and Simulating the Network-Regulation Dynamics by Mathematical Modeling of Drug-Targeted EGFR-ERK Signaling Pathway. Lu Huang, et al. Sci Rep. 2017;7:40752. PMC5244366, Figure 1

The EGFR, Raf and MEK inhibitor is represented by the small green, blue and yellow colored node with a letter D respectively.

Candidate Homo sapiens genes, from OCR of the figure and alias matching: EGF, EGFR, CDC25C, BRAF
